trans-2-C24-CoA (cpd16840) in ModelSEED biochemistry

Formed in:
- 3-hydroxy-C24-CoA <=> H2O + trans-2-C24-CoA (rxn13168)
Consumed in:
- NADPH + H+ + trans-2-C24-CoA <=> NADP + C24-CoA (rxn13104)